4-Amino-4-cyanobutanoic acid (cpd03409) in ModelSEED biochemistry

formula C5H7N2O2, charge -1, mass 127.0; SMILES N#CC(N)CCC(=O)[O-]; InChIKey DXWQLTOXWVWMOH-UHFFFAOYSA-M

Synonyms: gamma-Amino-gamma-cyanobutanoate

KEGG C05715; BiGG acybut

Formed in:
- NH3 + HCN + 4-Oxobutanoate => H2O + H+ + 4-Amino-4-cyanobutanoic acid (rxn01206)
- NH3 + D-Glutamate => 2 H2O + H+ + 4-Amino-4-cyanobutanoic acid (rxn15274, EC 3.5.5.1)
- NH3 + DL-Glutamate => 2 H2O + H+ + 4-Amino-4-cyanobutanoic acid (rxn39313)
Consumed in:
- 2 H2O + H+ + 4-Amino-4-cyanobutanoic acid <=> NH3 + L-Glutamate (rxn01377, EC 3.5.5.1)